Caption: Sphingolipid synthesis pathway. 3-KDS, 3-keto-dihydrosphingosine; PL, phospholipid; DAG, diacylglycerol. Homologs of all indicated enzymes (italics) are found in the T. brucei and L. major genomes: serine palmitoyl transferase, Tb927.4.1020 (subunit 1) and Tb10.70.3220 (subunit 2); 3-ketosphinganine reductase, Tb927.10.4040; ceramide synthase, Tb927.8.7730; dihydroceramide desaturase, Tb927.6.3000; sphingolipid synthases, Tb09.211.1000-1030. The proposed site of action of aureobasidin A (AbA?) is indicated.
Paper: Cell-free Synthesis and Functional Characterization of Sphingolipid Synthases from Parasitic Trypanosomatid Protozoa. Elitza S. Sevova, et al. J Biol Chem. 2010 Jul 2;285(27):20580-20587. PMC2898309, FIGURE 1
Pathway figure: Sphingolipid synthesis pathway
